Left side:
- gibberellin A53 [gibberellin A53(2−)]: CHEBI:143954; formula C20H26O5, charge -2; SMILES C=C1C[C@]23C[C@@]1(O)CC[C@H]2[C@]1(C)CCC[C@@](C)(C(=O)[O-])[C@H]1[C@@H]3C(=O)[O-]
- 3 x 2-oxoglutarate [2-oxoglutarate(2−)]: CHEBI:16810; formula C5H4O5, charge -2; SMILES O=C([O-])CCC(=O)C(=O)[O-]
- 3 x O2 [dioxygen]: CHEBI:15379; formula O2, charge 0; SMILES O=O
Right side:
- gibberellin A17 [gibberellin A17(3−)]: CHEBI:143958; formula C20H23O7, charge -3; SMILES C=C1C[C@]23C[C@@]1(O)CC[C@H]2[C@]1(C(=O)[O-])CCC[C@@](C)(C(=O)[O-])[C@H]1[C@@H]3C(=O)[O-]
- H2O [water]: CHEBI:15377; formula H2O, charge 0; SMILES O
- H(+) [hydron]: CHEBI:15378; formula H, charge 1; SMILES [H+]
- 3 x succinate [succinate(2−)]: CHEBI:30031; formula C4H4O4, charge -2; SMILES O=C([O-])CCC(=O)[O-]
- 3 x CO2 [carbon dioxide]: CHEBI:16526; formula CO2, charge 0; SMILES O=C=O
Reaction SMILES (left to right): [H][C@@]12CC[C@]3(O)C[C@]1(CC3=C)[C@@H](C(=O)[O-])[C@@]1([H])[C@@]2(C)CCC[C@@]1(C)C(=O)[O-].O=C([O-])CCC(=O)C(=O)[O-].O=C([O-])CCC(=O)C(=O)[O-].O=C([O-])CCC(=O)C(=O)[O-].O=O.O=O.O=O>>[H][C@@]12CC[C@]3(O)C[C@]1(CC3=C)[C@@H](C(=O)[O-])[C@@]1([H])[C@@]2(C(=O)[O-])CCC[C@@]1(C)C(=O)[O-].O=C([O-])CCC(=O)[O-].O=C([O-])CCC(=O)[O-].O=C([O-])CCC(=O)[O-].O=C=O.O=C=O.O=C=O.[H]O[H].[H+]
Status: approved, chemically balanced.

Literature: PMID:7765793

These participants make up RHEA:60792: gibberellin A53 + 3 2-oxoglutarate + 3 O2 = gibberellin A17 + 3 succinate + 3 CO2 + H2O + H(+)
Comment: Multi-step reaction: RHEA:60800 + RHEA:16033 + RHEA:60804
